EC 3.5.1.77: N-carbamoyl-D-amino-acid hydrolase

Other names: D-N-carbamoylase; N-carbamoylase; N-carbamoyl-D-amino acid hydrolase
Class: Hydrolases (EC 3.-.-.-) > Acting on carbon-nitrogen bonds, other than peptide bonds (EC 3.5.-.-) > In linear amides (EC 3.5.1.-)
Reaction catalysed:
- an N-carbamoyl-D-amino acid + H2O + 2 H(+) = a D-alpha-amino acid + NH4(+) + CO2
Rhea reactions: an N-carbamoyl-D-amino acid + H2O + 2 H(+) = a D-alpha-amino acid + NH4(+) + CO2 (RHEA:11000)
Comments:
- This enzyme, along with EC 3.5.1.87, EC 5.1.99.5 and EC 3.5.2.2, forms part of the reaction cascade known as the 'hydantoinase process', which allows the total conversion of D,L-5-monosubstituted hydantoins into optically pure D- or L-amino acids.
- Has strict stereospecificity for N-carbamoyl-D-amino acids and does not act upon the corresponding L-amino acids or N-formyl amino acids, N-carbamoyl-sarcosine, -citrulline, -allantoin and -ureidopropanoate, which are substrates for other amidohydrolases.

Swiss-Prot proteins (3 in 3 organisms):
- Agrobacterium radiobacter: Q44185
- Agrobacterium sp. (strain KNK712): P60327
- Ensifer adhaerens (Sinorhizobium morelense): Q5S260
